Equation: N(1)-acetylspermine + O2 + H2O = N-(3-acetamidopropyl)-4-aminobutanal + propane-1,3-diamine + H2O2
Left side:
- N(1)-acetylspermine [N1-acetylsperminium(3+)]: CHEBI:58101; formula C12H31N4O, charge 3; SMILES CC(=O)NCCC[NH2+]CCCC[NH2+]CCC[NH3+]
- O2 [dioxygen]: CHEBI:15379; formula O2, charge 0; SMILES O=O
- H2O [water]: CHEBI:15377; formula H2O, charge 0; SMILES O
Right side:
- N-(3-acetamidopropyl)-4-aminobutanal [N-(3-acetamidopropyl)-4-ammoniobutanal]: CHEBI:58858; formula C9H19N2O2, charge 1; SMILES CC(=O)NCCC[NH2+]CCCC=O
- propane-1,3-diamine [trimethylenediaminium]: CHEBI:57484; formula C3H12N2, charge 2; SMILES [NH3+]CCC[NH3+]
- H2O2 [hydrogen peroxide]: CHEBI:16240; formula H2O2, charge 0; SMILES OO
Reaction SMILES (left to right): CC(=O)NCCC[NH2+]CCCC[NH2+]CCC[NH3+].O=O.[H]O[H]>>[H]C(=O)CCC[NH2+]CCCNC(C)=O.[NH3+]CCC[NH3+].[H]OO[H]
Status: approved, chemically balanced.

Enzymes curated in Swiss-Prot (1 proteins, 1 organisms):
- Zea mays (Maize): MPAO1 (O64411; experimental)

Literature: PMID:11164591

Enzyme classification: EC 1.5.3.14, polyamine oxidase (propane-1,3-diamine-forming)
Gene Ontology function: GO:0052900 polyamine oxidase (propane-1,3-diamine-forming) activity
Cross-references: MetaCyc RXN-10465
Comment: Reference: Federico, R., Ercolini, L., Laurenzi, M. and Angelini, R. Oxidation of acetylpolyamines by maize polyamine oxidase. Phytochemistry 43 (1996)339-341.
Rhea entry RHEA:25996.
